# fads2 (Acyl-CoA 6-desaturase, Q9DEX7), Danio rerio

Lipid metabolism enzyme curated in SwissLipids (SLP:000000464). Curated reactions: 3.

1. 2 H(+) + 2 [Fe(II)-cytochrome b5] + (8Z,11Z,14Z,17Z)-eicosatetraenoyl-CoA + O2 => 2 H2O + 2 [Fe(III)-cytochrome b5] + (5Z,8Z,11Z,14Z,17Z)-eicosapentaenoyl-CoA (RHEA:46421)
2. 2 H(+) + O2 + (8Z,11Z,14Z)-eicosatrienoyl-CoA + 2 [Fe(II)-cytochrome b5] => (5Z,8Z,11Z,14Z)-eicosatetraenoyl-CoA + 2 H2O + 2 [Fe(III)-cytochrome b5] (RHEA:46425)
3. O2 + 2 [Fe(II)-cytochrome b5] + (9Z,12Z,15Z)-octadecatrienoyl-CoA + 2 H(+) => 2 H2O + 2 [Fe(III)-cytochrome b5] + (6Z,9Z,12Z,15Z)-octadecatetraenoyl-CoA (RHEA:47145)